NFKB signaling participates in both Receptor Activator of NFKB Ligand- (RANKL) and interleukin-4- (IL-4) induced macrophage fusion: Receptor cross-talk leads to alterations in NFKB pathways
NF-κB signaling participates in both Receptor Activator of NF-κB Ligand- (RANKL) and interleukin-4- (IL-4) induced macrophage fusion: Receptor cross-talk leads to alterations in NF-κB pathways. Minjun Yu, et al. J Immunol. ;187(4):1797-1806. PMC3150418, F9

RANKL rapidly activates the classical (canonical) NF-κB pathway consisting of activation of the classic IKK complex (NEMO-IKK2), degradation of IκBα, and release of p50/p65(RelA) dimers for translocation to the nucleus. IL-4 did not influence this pathway. RANKL also more slowly activates the alternative NF-κB pathway consisting of activation of the alternative NIK-dependent IKK complex (IKK1-IKK1), partial cotranslational proteolysis of p100, generation of p52, and release of p52/RelB(orRelA) dimers for translocation to the nucleus. Intact p100 can function as an IκB (IκBδ) and retains p50/p65 and p52/RelB(A) dimers in the cytoplasm (). IL-4 altered the relative ratio of p100 to p52 in the cytoplasm, and prevented the RANKL-induced nuclear translocation of p52 and RelB. IL-4 treatment alone did not induce the rapid translocation of p50 or p65, and did not induce the slow translocation of p52 or RelB. However, IL-4 treatment did increase the amount of cytoplasmic p105 and p50 after 48 hours and increased the amount of p50 in the nucleus. Based on EMSA data, IL-4 favored the formation of p50/p50 homodimers. The accumulation of p50 in the nucleus induced by IL-4 was dependent on NIK, while the increase in cytoplasmic p105/p50 was not. IL-4-induced macrophage fusion, known to be STAT6 dependent, was also dependent on NEMO-IKK2 and NIK, and was inhibited by p100. The mechanism(s) for this dependence is unknown, but could be due to processing of p105 by NEMO-IKK2 to p50 and retention of p50/p50 in the cytoplasm by p100.

Candidate Homo sapiens genes, from OCR of the figure and alias matching: RELA, RELB, DCSTAMP, CD44, CDH1
